A biochemical reaction

Equation
L-2-Aminoadipate + alpha-Aminoadipate carrier protein LysW + ATP <=> LysW-gamma-L-alpha-aminoadipate + ADP + Orthophosphate

Compounds
ATP (C00002, C10H16N5O13P3)
ADP (C00008, C10H15N5O10P2)
Orthophosphate (C00009, H3PO4)
L-2-Aminoadipate (C00956, C6H11NO4)
alpha-Aminoadipate carrier protein LysW (C19885, C5H8NO4R)
LysW-gamma-L-alpha-aminoadipate (C19886, C11H17N2O7R)

Substrate-product pairs
ATP / ADP (RC00002)
L-2-Aminoadipate / LysW-gamma-L-alpha-aminoadipate (RC00064)
alpha-Aminoadipate carrier protein LysW / LysW-gamma-L-alpha-aminoadipate (RC00090)

Pathways
Lysine biosynthesis (map00300)
Metabolic pathways (map01100)
2-Oxocarboxylic acid metabolism (map01210)
Biosynthesis of amino acids (map01230)

Modules
Lysine biosynthesis, mediated by LysW, 2-aminoadipate => lysine (M00031)

The reaction described above: LysW:L-2-aminoadipate ligase (ADP-forming)
KEGG reaction R09775
Also called: [lysine-biosynthesis-protein LysW]-C-terminal-L-glutamate:L-2-aminoadipate ligase (ADP-forming)

Enzymes
[amino-group carrier protein]---L-2-aminoadipate ligase (EC 6.3.2.43)

Orthologs
[lysine-biosynthesis-protein LysW]---L-2-aminoadipate ligase (lysX, K05827)
alpha-aminoadipate-LysW ligase/glutamate-LysW ligase (K25032)

Cross-references
RHEA: 41943
